MNXR204619: reaction in the MetaNetX namespace

Reaction: Dihydroneopterin monophosphate (MNXM1107940) + H2O (WATER) = 7,8-dihydroneopterin (MNXM1371237) + H(+) (MNXM1) + phosphate (MNXM9)
Mass and charge balanced.

The same reaction in each source database:
- VMH DNMPPA: Water + Dihydroneopterin monophosphate => hydrogenphosphate + Dihydroneopterin
